Candidate Caenorhabditis elegans genes, from OCR of the figure and alias matching: nipi-3, mef-2, natc-3, hda-4, natc-2, natc-1, cebp-1, sek-1, mak-2, tir-1, nsy-1, pmk-1

Caption: Hypothesis of signaling downstream of NIPI-3/Tribbles. A number of regulators downstream of NIPI-3 influence sek-1 transcriptional regulation. The NATC complex natc-1/2/3 and HDAC hda-4 are identified as novel components in the control of animal development in this study. Furthermore, positive feedback mechanisms of mak-2, pmk-1, and sek-1 forms a complex pathway to regulate proper animal development. The findings on the nipi-3(0) background led us to the wild-type scenario. See main text for details.
Paper: Forward genetic screening identifies novel roles for N-terminal acetyltransferase C and histone deacetylase in C. elegans development. Rose Aria Malinow, et al. Sci Rep. 2022;12:16438. PMC9525577, F7
Pathway figure: Forward genetic screening identifies novel roles for N-terminal acetyltransferase C and histone deacetylase in C. elegans development
